MNXR189568: Dolichyl beta-D-glucosyl phosphate flippase (uterus)

Reaction: Dolichyl beta-D-glucosyl phosphate, human uterine homolog [side 1] = Dolichyl beta-D-glucosyl phosphate, human uterine homolog [side 2]
Mass and charge balanced. Transport between compartments.
Compounds:
- Dolichyl beta-D-glucosyl phosphate, human uterine homolog (MNXM1103973; biggM:dolglcp_U), C31H55O9P, charge 0, SMILES CC(C)=CCC/C(C)=C/CC/C(C)=C/CC/C(C)=C\CCC(C)CCOP(=O)(O)O[C@@H]1O[C@H](CO)[C@@H](O)[C@H](O)[C@H]1O

The same reaction in each source database:
- BiGG DOLGLCP_Uter (Dolichyl beta-D-glucosyl phosphate flippase (uterus)): 0.1 Dolichyl beta-D-glucosyl phosphate, human uterine homolog [endoplasmic reticulum] = 0.1 Dolichyl beta-D-glucosyl phosphate, human uterine homolog [cytosol]
